One subsystem of OptFlux repository model iCM925, a genome-scale metabolic model of an organism that the file does not name: 2 reactions and 5 genes.

1. Aldehyde dehydrogenase (acetaldehyde, NAD), EC 1.2.1.3, 1.2.1.5
   acald + h2o + nad => ac + 2 h + nadh  (cytoplasm)
   Genes: Cbei_0727 or Cbei_1953

2. L-lactate dehydrogenase, EC 1.1.1.27
   lac-L + nad <=> h + nadh + pyr  (cytoplasm)
   Genes: Cbei_4072 or Cbei_4903 or Cbei_2789

Subsystem: Glycolysis / Gluconeogenesis /// Pyruvate metabolism